L-tyrosine reductase
KEGG ortholog K00155
Symbol: LNAA, LNBA
EC: 1.2.1.101

Functional classification
* KEGG Orthology (KO) > Not Included in Pathway or Brite > Unclassified: metabolism > Enzymes with EC numbers
* Enzymes > 1. Oxidoreductases > 1.2  Acting on the aldehyde or oxo group of donors > 1.2.1  With NAD+ or NADP+ as acceptor > 1.2.1.101  L-tyrosine reductase

Cross-references
* COG: COG1020 COG3320

References
* Forseth RR et al. Homologous NRPS-like gene clusters mediate redundant small-molecule biosynthesis in Aspergillus flavus. Angew Chem Int Ed Engl 52:1590-4 (2013) doi:10.1002/anie.201207456
